Text mining of the figure suggests these Homo sapiens genes: NRF1, SIRT1, MECP2, BDNF, BAX
Text mining of the figure suggests these Mus musculus genes: Nrf1, Il1, Sirt1, Mecp2, Bdnf, Bax

Caption: Neuroprotective effect of RSV, through SIRT1 activation [,]. CREB, C-AMP response element-binding protein; MECP2, methyl CpG binding protein 2; NF-κB, nuclear factor-kappa B; P53, tumor; PGC1α, peroxisome proliferator-activated receptor-gamma coactivator 1α; PPP, pentose phosphate pathway; RSV, resveratrol; SIRT1, sirtuin 1.
Paper: Resveratrol and Some of Its Derivatives as Promising Prophylactic Treatments for Neonatal Hypoxia-Ischemia. Hélène Roumes, et al. Nutrients. 2022 Sep;14(18):3793. PMC9501144, F5
Pathway figure: Resveratrol and Some of Its Derivatives as Promising Prophylactic Treatments for Neonatal Hypoxia-Ischemia
